Induced Pluripotent Stem Cells in Birds: Opportunities and Challenges for Science and Agriculture
Induced Pluripotent Stem Cells in Birds: Opportunities and Challenges for Science and Agriculture. Nousheen Zahoor, et al. Vet Sci. 2024 Dec;11(12). PMC11680093, F5

TGF-β/activin/nodal signaling pathway mechanism [82]

Text mining of the figure suggests these Homo sapiens genes: BMP4, SMAD1, SMAD5, SMAD7, SMAD4, SMAD2, SMAD3, PGC
